Reaction: beta-amyrin,[reduced NADPH---hemoprotein reductase]:oxygen oxidoreductase (daturadiol forming)
KEGG reaction R11976

Equation
beta-Amyrin + [Reduced NADPH---hemoprotein reductase] + Oxygen <=> Daturadiol + [Oxidized NADPH---hemoprotein reductase] + H2O

Compounds
H2O (C00001, H2O)
Oxygen (C00007, O2)
[Reduced NADPH---hemoprotein reductase] (C03024)
[Oxidized NADPH---hemoprotein reductase] (C03161)
beta-Amyrin (C08616, C30H50O)
Daturadiol (C21821, C30H50O2)

Substrate-product pairs
beta-Amyrin / Daturadiol (RC00661)

Enzymes
beta-amyrin 6beta-monooxygenase (EC 1.14.14.64)

Cross-references
RHEA: 55455
